Organism: Homo sapiens
Source: CollecTRI2
Regulator class: other regulator or complex
Content: signed links from curated resources and from text mining of abstracts (ExTRI2); counts in brackets are statements of an increase or a decrease

Repressed targets (1):
- BCL2L1 (BCL2 like 1): SIGNOR (0 up, 3 down); PMID 22101255

Regulator: SH2B3 (SH2B adaptor protein 3)
